Reaction: beta-D-glucose (MNXM1364060) + vomilenine (MNXM726775) = raucaffricine (MNXM1371434) + H2O (WATER)
Mass and charge balanced.

The same reaction in each source database:
- ModelSEED: H2O + Raucaffricine = beta-D-Glucose + Vomilenine

Names: Raucaffricine beta-D-glucohydrolase; R03703; raucaffricine beta-D-glucohydrolase; raucaffricine beta-D-glucosidase; raucaffricine beta-glucosidase; raucaffricine glucosidase
EC numbers: 3.2.1.125 (raucaffricine beta-glucosidase)
Source identifiers: ModelSEED rxn15419
MetaNetX MNXR173346
